Candidate Homo sapiens genes, from OCR of the figure and alias matching: TSL, EGFR, EPO, STAM, PIM1, IL6, APP
Candidate Mus musculus genes, from OCR of the figure and alias matching: ti, tor, Ts1, Egfr, Epo, Stam, Ifna, tp, Il6, ras, Apk, App

Caption: KEGG pathway analysis of predicted target genes.(A) The predicted target genes that were annotated for the MAPK signaling pathway; (B) the predicted targets involved in the JAK-ATAT signaling pathway. Red represents the predicted targets of miRNAs in the current study. KEGG: Kyoto Encyclopedia of Genes and Genomes; MAPK: mitogen-activated protein kinase.
Paper: High-throughput sequencing analysis of differentially expressed miRNAs and target genes in ischemia/reperfusion injury and apelin-13 neuroprotection. Chun-mei Wang, et al. Neural Regen Res. 2018 Feb;13(2):265-271. PMC5879898, F6
Pathway figure: MAPK signaling pathway and the JAK-ATAT signaling pathway
